Mycoplasma genitalium G37: enzymatic reactions outside pathways, no EC number (part 4 of 4)

Source: MgenCyc

Reactions (part 4 of 4):
- dTp-dTp [c] + water [c] => 2 dTMP [c] + hydrogen ion [c] (TatD_dTMP)
   enzyme: deoxyribonuclease (dTMP), encoded by deoxyribonuclease (MG_009); located in c
